methenyltetrahydromethanopterin cyclohydrolase
Rhea reaction RHEA:19053

Enzyme classification: EC 3.5.4.27, methenyltetrahydromethanopterin cyclohydrolase
Equation: 5,10-methenyl-5,6,7,8-tetrahydromethanopterin + H2O = N(5)-formyl-5,6,7,8-tetrahydromethanopterin + H(+)
Left side:
- 5,10-methenyl-5,6,7,8-tetrahydromethanopterin [5,10-(methanylylidene)tetrahydromethanopterin(2−)]: CHEBI:58337; formula C31H41N6O16P, charge -2; SMILES C[C@@H]1Nc2nc(N)[nH]c(=O)c2[N+]2=CN(c3ccc(C[C@H](O)[C@H](O)[C@H](O)CO[C@H]4O[C@H](COP(=O)([O-])O[C@@H](CCC(=O)[O-])C(=O)[O-])[C@@H](O)[C@H]4O)cc3)[C@H](C)[C@@H]12
- H2O [water]: CHEBI:15377; formula H2O, charge 0; SMILES O
Right side:
- N(5)-formyl-5,6,7,8-tetrahydromethanopterin [N5-formyl-5,6,7,8-tetrahydromethanopterin(3−)]: CHEBI:58018; formula C31H42N6O17P, charge -3; SMILES C[C@@H]1Nc2nc(N)[nH]c(=O)c2N(C=O)C1[C@@H](C)Nc1ccc(C[C@H](O)[C@H](O)[C@H](O)CO[C@H]2O[C@H](COP(=O)([O-])O[C@@H](CCC(=O)[O-])C(=O)[O-])[C@@H](O)[C@H]2O)cc1
- H(+) [hydron]: CHEBI:15378; formula H, charge 1; SMILES [H+]
Reaction SMILES (left to right): [H][C@]12[C@H](C)NC3=C(C(=O)NC(N)=N3)[N+]1=CN(C1=CC=C(C[C@H](O)[C@H](O)[C@H](O)CO[C@H]3O[C@H](COP(=O)([O-])O[C@@H](CCC(=O)[O-])C(=O)[O-])[C@@H](O)[C@H]3O)C=C1)[C@@H]2C.[H]O[H]>>[H][C@](O)([C@@]([H])(O)CC1=CC=C(N[C@]([H])(C)C2N(C=O)C3=C(N=C(N)NC3=O)N[C@@]2([H])C)C=C1)[C@]([H])(O)CO[C@H]1O[C@H](COP(=O)([O-])O[C@@]([H])(CCC(=O)[O-])C(=O)[O-])[C@@H](O)[C@H]1O.[H+]
Status: approved, chemically balanced.
Gene Ontology function: GO:0018759 methenyltetrahydromethanopterin cyclohydrolase activity
Cross-references: MetaCyc 3.5.4.27-RXN; KEGG R03464

Enzymes curated in Swiss-Prot (38 proteins, 38 organisms):
- Archaeoglobus fulgidus (strain ATCC 49558 / DSM 4304 / JCM 9628 / NBRC 100126 / VC-16): mch, Methenyltetrahydromethanopterin cyclohydrolase (O28344)
- Halobacterium salinarum (strain ATCC 29341 / DSM 671 / R1): mch, Methenyltetrahydromethanopterin cyclohydrolase (B0R653; by sequence model)
- Halobacterium salinarum (strain ATCC 700922 / JCM 11081 / NRC-1) (Halobacterium halobium): mch, Methenyltetrahydromethanopterin cyclohydrolase (Q9HPD7)
- Hyphomicrobium methylovorum: mch, Methenyltetrahydromethanopterin cyclohydrolase (Q9RPW6)
- Methanobrevibacter smithii (strain ATCC 35061 / DSM 861 / OCM 144 / PS): mch, Methenyltetrahydromethanopterin cyclohydrolase (A5UP00; by sequence model)
- Methanocaldococcus jannaschii (strain ATCC 43067 / DSM 2661 / JAL-1 / JCM 10045 / NBRC 100440) (Methanococcus jannaschii): mch, Methenyltetrahydromethanopterin cyclohydrolase (Q59030)
- Methanocella arvoryzae (strain DSM 22066 / NBRC 105507 / MRE50): mch, Methenyltetrahydromethanopterin cyclohydrolase (Q0W8U9; by sequence model)
- Methanococcoides burtonii (strain DSM 6242 / NBRC 107633 / OCM 468 / ACE-M): mch, Methenyltetrahydromethanopterin cyclohydrolase (Q12Y52; by sequence model)
- Methanococcus aeolicus (strain ATCC BAA-1280 / DSM 17508 / OCM 812 / Nankai-3): mch, Methenyltetrahydromethanopterin cyclohydrolase (A6UU55; by sequence model)
- Methanococcus maripaludis (strain C5 / ATCC BAA-1333): mch, Methenyltetrahydromethanopterin cyclohydrolase (A4FWY5; by sequence model)
- Methanococcus maripaludis (strain C7 / ATCC BAA-1331): mch, Methenyltetrahydromethanopterin cyclohydrolase (A6VGD1; by sequence model)
- Methanococcus maripaludis (strain DSM 14266 / JCM 13030 / NBRC 101832 / S2 / LL): mch, Methenyltetrahydromethanopterin cyclohydrolase (Q6LY02; by sequence model)
- Methanococcus vannielii (strain ATCC 35089 / DSM 1224 / JCM 13029 / OCM 148 / SB): mch, Methenyltetrahydromethanopterin cyclohydrolase (A6UPJ2; by sequence model)
- Methanocorpusculum labreanum (strain ATCC 43576 / DSM 4855 / Z): mch, Methenyltetrahydromethanopterin cyclohydrolase (A2SQG9; by sequence model)
- Methanoculleus marisnigri (strain ATCC 35101 / DSM 1498 / JR1): mch, Methenyltetrahydromethanopterin cyclohydrolase (A3CTA1; by sequence model)
- Methanopyrus kandleri (strain AV19 / DSM 6324 / JCM 9639 / NBRC 100938): mch, Methenyltetrahydromethanopterin cyclohydrolase (P94954)
- Methanoregula boonei (strain DSM 21154 / JCM 14090 / 6A8): mch, Methenyltetrahydromethanopterin cyclohydrolase (A7I637; by sequence model)
- Methanosarcina acetivorans (strain ATCC 35395 / DSM 2834 / JCM 12185 / C2A): mch, Methenyltetrahydromethanopterin cyclohydrolase (Q8TQ42; by sequence model)
- Methanosarcina barkeri (strain Fusaro / DSM 804): mch, Methenyltetrahydromethanopterin cyclohydrolase (P94919)
- Methanosarcina mazei (strain ATCC BAA-159 / DSM 3647 / Goe1 / Go1 / JCM 11833 / OCM 88) (Methanosarcina frisia): mch, Methenyltetrahydromethanopterin cyclohydrolase (Q8PTR0; by sequence model)
- Methanosphaerula palustris (strain ATCC BAA-1556 / DSM 19958 / E1-9c): mch, Methenyltetrahydromethanopterin cyclohydrolase (B8GDH2; by sequence model)
- Methanospirillum hungatei JF-1 (strain ATCC 27890 / DSM 864 / NBRC 100397 / JF-1): mch, Methenyltetrahydromethanopterin cyclohydrolase (Q2FR24; by sequence model)
- Methanothermobacter marburgensis (strain ATCC BAA-927 / DSM 2133 / JCM 14651 / NBRC 100331 / OCM 82 / Marburg) (Methanobacterium thermoautotrophicum): mch, Methenyltetrahydromethanopterin cyclohydrolase (P51616)
- Methanothermobacter thermautotrophicus (strain ATCC 29096 / DSM 1053 / JCM 10044 / NBRC 100330 / Delta H) (Methanobacterium thermoautotrophicum): mch, Methenyltetrahydromethanopterin cyclohydrolase (O26867)
- Methylobacillus flagellatus (strain ATCC 51484 / DSM 6875 / VKM B-1610 / KT): mch, Methenyltetrahydromethanopterin cyclohydrolase (Q9RQ04)
- Methylobacterium nodulans (strain LMG 21967 / CNCM I-2342 / ORS 2060): mch, Methenyltetrahydromethanopterin cyclohydrolase (B8ITX3; by sequence model)
- Methylobacterium organophilum: mch, Methenyltetrahydromethanopterin cyclohydrolase (Q9RPW7)
- Methylobacterium sp. (strain 4-46): mch, Methenyltetrahydromethanopterin cyclohydrolase (B0UF36; by sequence model)
- Methylococcus capsulatus (strain ATCC 33009 / NCIMB 11132 / Bath): mch, Methenyltetrahydromethanopterin cyclohydrolase (Q9RPW8)
- Methylococcus thermophilus: mch, Methenyltetrahydromethanopterin cyclohydrolase (Q9RPW3)
- Methylomicrobium album (Methylobacter albus): mch, Methenyltetrahydromethanopterin cyclohydrolase (Q9RPW4)
- Methylomonas rubra: mch, Methenyltetrahydromethanopterin cyclohydrolase (Q9RPW2)
- Methylophilus methylotrophus (Bacterium W3A1): mch, Methenyltetrahydromethanopterin cyclohydrolase (Q9RPW5)
- Methylorubrum extorquens (strain ATCC 14718 / DSM 1338 / JCM 2805 / NCIMB 9133 / AM1) (Methylobacterium extorquens): mch, Methenyltetrahydromethanopterin cyclohydrolase (O85014)
- Methylorubrum extorquens (strain DSM 6343 / CIP 106787 / DM4) (Methylobacterium extorquens): mch, Methenyltetrahydromethanopterin cyclohydrolase (Q8KMJ5)
- Methylosinus trichosporium: mch, Methenyltetrahydromethanopterin cyclohydrolase (Q9RPD4)
- Rhodopirellula baltica (strain DSM 10527 / NCIMB 13988 / SH1): mch, Methenyltetrahydromethanopterin cyclohydrolase (Q7UPS1)
- Xanthobacter autotrophicus: mch, Methenyltetrahydromethanopterin cyclohydrolase (Q9RQ01)

Literature: PMID:10545331, PMID:23013430, PMID:4062290
